# STAT1
Type: protein
Organism: Homo sapiens
Identifier: P42224
Protein name: Signal transducer and activator of transcription 1-alpha/beta

Targets:
- STAT1 up-regulates M1_polarization (phenotype) (indirect). PMID 19029990
- STAT1 up-regulates TBX21 (indirect). PMID 16386358
- STAT1 down-regulates Proliferation (phenotype) (indirect). PMID 21433395
- STAT1 up-regulates the activity of IRF2 by binding. PMID 15778351
- STAT1 up-regulates the activity of STAT1 by binding. PMID 19041276
- STAT1 down-regulates NfKb-p65/p50 (complex) by binding. PMID 16481475
- STAT1 down-regulates RELA by binding; target in NfKb-p65/p50. PMID 16481475
- STAT1 is a component of ISGF3 complex (complex). PMID 8943351
- STAT1 is a component of STAT1/STAT3 (complex). PMID 15284024
- STAT1 up-regulates the quantity of CIITA by transcriptional regulation (indirect). PMID 9551976
- STAT1 increases the expression of CIITA by transcriptional regulation (indirect). PMID 19029990
- STAT1 up-regulates CIITA by transcriptional regulation. PMID 21576360
- STAT1 increases the expression of IL12A by transcriptional regulation (indirect). PMID 19029990
- STAT1 increases the expression of IL12B by transcriptional regulation (indirect). PMID 19029990
- STAT1 increases the expression of IRF7 by transcriptional regulation (indirect). PMID 16628196
- STAT1 increases the expression of KRT17 by transcriptional regulation (indirect). PMID 21796151
- STAT1 increases the expression of MUC4 by transcriptional regulation. PMID 19757157
- STAT1 increases the expression of NOS2 by transcriptional regulation. PMID 19029990
- STAT1 increases the expression of S100A10 by transcriptional regulation (indirect). PMID 12645529
- STAT1 increases the expression of SOCS1 by transcriptional regulation (indirect). PMID 19482358
- STAT1 increases the expression of SOCS3 by transcriptional regulation. PMID 19643666
- STAT1 increases the expression of TAP1 by transcriptional regulation (indirect). PMID 15778351
- STAT1 increases the expression of TLR3 by transcriptional regulation (indirect). PMID 16628196
- STAT1 represses the expression of MMP13 by transcriptional regulation (indirect). PMID 17179173